a thiocarboxylated-[ThiS sulfur-carrier protein] (cpd48966) in ModelSEED biochemistry

formula C4H7N2O2RS, charge 0; SMILES *[NH2+]CC(=O)NCC(=O)[S-]

Synonyms: ThiS-COSH protein; a [ThiS-Protein]-Gly-NH-CH2-C(O)SH; a thiocarboxy-[ThiS-Protein]

MetaCyc ThiS-CoASH-proteins

Formed in:
- C15812 + Adenylated-ThiS-Proteins + 2 Reduced-ferredoxins <=> AMP + 2 Oxidized-ferredoxins + Sulfur-Carrier-Proteins-ThiI + a thiocarboxylated-[ThiS sulfur-carrier protein] (rxn57605)
- C15812 + Adenylated-ThiS-Proteins + Donor-H2 <=> AMP + 2 H+ + Acceptor + L-Cysteine-Desulfurases + a thiocarboxylated-[ThiS sulfur-carrier protein] (rxn57872)
- L-Cysteine + Adenylated-ThiS-Proteins + Donor-H2 <=> AMP + L-Alanine + 2 H+ + Acceptor + a thiocarboxylated-[ThiS sulfur-carrier protein] (rxn58329)
Consumed in:
- 1-deoxy-D-xylulose5-phosphate + Iminoglycine + a thiocarboxylated-[ThiS sulfur-carrier protein] <=> 2 H2O + H+ + 2-[(2R,5Z)-2-Carboxy-4-methylthiazol-5(2H)-ylidene]ethyl phosphate + Thi-S (rxn57556)